Organism: Corynebacterium aurimucosum ATCC 700975
Source: RegPrecise 3
Regulator type: RNA regulatory element
Size: 1 genes in 1 operons
Method: comparative genomics reconstruction; positions are relative to the first gene's start codon

Regulated operons:
Operon ykoY
  Element: GACGAGTCTTGGAGG... at -163 (score 53.3)
  ykoY (cauri_1511): Membrane protein TerC, possibly involved in tellurium resistance

Regulon: yybP-ykoY regulon
Regulator family: RF00080
Regulog: yybP-ykoY - Corynebacteriaceae
